Candidate Homo sapiens genes, from OCR of the figure and alias matching: AN, TH, OGT

Caption: Bibliometric analysis flow chart of mTOR pathway in liver disease research. The number of occurrences of the keyword is normalized, and the standard score (also referred to as Z-Score) calculated by Formula 1 is taken as the Z value of the keyword. Z: the standard score of the number of occurrences of the keyword; χ: the number of occurrences of the keyword; µ: the mean of the number of occurrences; σ: the standard deviation of the number of occurrences.
Paper: Scientometric analysis of mTOR signaling pathway in liver disease. Jing Fang, et al. Ann Transl Med. 2020 Feb;8(4):93. PMC7049061, F1
Pathway figure: Bibliometric analysis flow chart of mTOR pathway in liver disease research
